MetaCyc pathway: violdelphin biosynthesis

5 reactions in ModelSEED biochemistry, ordered through shared intermediates.

1. rxn46568 | delphinidin 3-glucoside rhamnosyltransferase | UDP-L-rhamnose + Mirtillin <=> UDP + H+ + delphinidin 3-rhamnoglucoside | dG'0 -3.6 +/- 0.5 kcal/mol (eQuilibrator)
2. rxn44198 | delphinidin 3-rutinoside 7-glucosyltransferase | delphinidin 3-rhamnoglucoside + 1-O-4-hydroxybenzoyl-beta-D-glucose <=> H+ + 4-Hydroxybenzoate + bisdeacylplatyconin
3. rxn48182 | delphinidin3-rutinoside 7-glucoside acyltransferase | 1-O-4-hydroxybenzoyl-beta-D-glucose + bisdeacylplatyconin <=> D-Glucose + H+ + delphinidin 3-O-rutinoside-7-O-(6-O-(p-hydroxybenzoyl)-glucoside)
4. rxn45014 | delphinidin 3-rutinoside 7-p-hydroxybenzoyl-(glucosyl)-glucosyltransferase | 1-O-4-hydroxybenzoyl-beta-D-glucose + delphinidin 3-O-rutinoside-7-O-(6-O-(p-hydroxybenzoyl)-glucoside) <=> 4-Hydroxybenzoate + delphinidin 3-O-rutinoside-7-O-(6-O-(4-O-(glucosyl)-oxybenzoyl)-glucoside)
5. rxn42544 | delphinidin 3-O-rutinoside-7-O-(6-O-(4-O-(glucosyl)-oxybenzoyl)-glucoside acyltransferase | 1-O-4-hydroxybenzoyl-beta-D-glucose + delphinidin 3-O-rutinoside-7-O-(6-O-(4-O-(glucosyl)-oxybenzoyl)-glucoside) <=> D-Glucose + H+ + delphinidin 3-O-rutinoside-7-O-(6-O-(4-O-(6-O-(p-hydroxybenzoyl)-glucosyl)-oxybenzoyl)-glucoside)

Classes: Anthocyanin Biosynthesis; Flavonoid Biosynthesis; Phenylpropanoid Derivative Biosynthesis; Secondary Metabolite Biosynthesis